Relations of Homo sapiens SLC39A10 in Comparative Toxicogenomics Database, through Pathway Commons
Gene-to-gene relations here were derived automatically, often by joining two papers through a shared chemical. They need not mean that one gene acts on the other.

SLC39A10 has its expression controlled by NOG [PMID 27188386]; TGFB1 [PMID 30165855].
SLC39A10 has its state changed by AQP7 [PMID 11972053, 32406909]; AQP9 [PMID 11972053, 19341753, 32406909]; AS3MT [PMID 28537708, 32406909]; CTSL [PMID 23968587, 32406909]; GSTO1 [PMID 16930657, 32406909]; OGA; PNP [PMID 12928150, 19248796, 32406909]; SLCO1B1 [PMID 16479312, 32406909].
SLC39A10 is affected by (-)-epigallocatechin 3-gallate [PMID 22079256]; 17beta-estradiol [PMID 20106945, 21632981, 30165855]; 17beta-hydroxy-5alpha-androstan-3-one [PMID 29581250]; 2,3,7,8-tetrachlorodibenzodioxine [PMID 20106945, 21215274, 21354282]; 2-methylcholine [PMID 21179406]; Arsenic Trioxide [PMID 27829220]; CGP 52608 [PMID 28238834]; FR900359 [PMID 37730182]; N(alpha)-methyl-L-tryptophan [PMID 31054353]; N,N,N',N'-tetrakis(2-pyridylmethyl)ethylenediamine [PMID 19720134]; Silver [PMID 26014281]; Zinc deficiency [PMID 18593933, 19720134]; acrolein [PMID 32699268]; aflatoxin B1 [PMID 20106945, 27153756]; all-trans-retinoic acid [PMID 33167477]; alpha-pinene [PMID 32699268]; arsenite(3-) [PMID 32406909]; benzo[a]pyrene [PMID 20106945, 27901495, 32234424]; bisphenol A [PMID 25181051, 26063408, 29275510, 33376534]; cadmium atom [PMID 31738976, 34822840]; calcitriol [PMID 20089671]; carbamazepine [PMID 25979313]; cisplatin [PMID 27594783]; coumarin [PMID 35688186]; cyclosporin A [PMID 20106945, 24907557, 25562108, 27989131].
SLC39A10 is affected by dicrotophos [PMID 28302478]; dorsomorphin [PMID 27188386]; doxorubicin [PMID 29803840]; enzyme inhibitor [PMID 23301498]; ethyl methanesulfonate [PMID 23649840]; gadodiamide [PMID 20959327]; hydrogen peroxide [PMID 20044591]; ivermectin [PMID 32959892]; methyl methanesulfonate [PMID 23649840]; motexafin gadolinium [PMID 16357179]; ochratoxin A [PMID 19720134]; ozone [PMID 32699268, 35430440]; p-chloromercuribenzoic acid [PMID 26272509, 27188386]; paracetamol [PMID 29067470]; perfluorooctane-1-sulfonic acid [PMID 27153767]; phenylmercury acetate [PMID 26272509, 27188386]; potassium chromate [PMID 22079256]; quercetin [PMID 21632981]; silicon dioxide [PMID 25895662]; tebufenpyrad [PMID 33512557]; temozolomide [PMID 31758290]; valproic acid [PMID 17292431, 23179753, 25979313, 29154799]; volatile organic compound [PMID 32699268]; zidovudine [PMID 24292225]; zinc acetate [PMID 16357179].
SLC39A10 is affected by zoledronic acid [PMID 24714768].
SLC39A10 is in a complex with G3BP1; RORA.